OXGR1 (Homo sapiens): relations recorded in Comparative Toxicogenomics Database
Pathway Commons computed the links between genes from records about chemicals. Many just mean that two genes share a chemical or a treatment in the cited papers.

OXGR1 is affected by 8-Br-cAMP [PMID 22079614]; CGP 52608 [PMID 28238834]; aflatoxin B1 [PMID 22100608, 27153756]; all-trans-retinoic acid [PMID 23724009]; benzo[a]pyrene [PMID 27901495, 32234424]; iron dichloride [PMID 35984750]; methotrexate [PMID 24449571]; nickel atom [PMID 25583101]; sodium arsenite [PMID 34032870]; valproic acid [PMID 29154799].
OXGR1 is in a complex with RORA.